MNXR146590: Tryptophanase (L-tryptophan)

Reaction: pyruvate + NH4(+) + indole = L-tryptophan + H2O
Mass and charge balanced.
Compounds:
- pyruvate (MNXM23; chebi:15361), C3H3O3, charge -1, SMILES CC(=O)C(=O)[O-]
- NH4(+) (MNXM729302; chebi:28938), H4N, charge 1, SMILES [H][N+]([H])([H])[H]
- indole (MNXM735090; chebi:16881), C8H7N, charge 0, SMILES C1=CC2=C(C=C1)NC=C2
- L-tryptophan (MNXM741553; chebi:57912), C11H12N2O2, charge 0, SMILES [NH3+][C@@H](CC1=CNC2=C1C=CC=C2)C(=O)[O-]
- H2O (WATER; mnx:WATER), H2O, charge 0, SMILES [H]O[H]
EC numbers: 4.1.99.1 (tryptophanase)

The same reaction in each source database:
- BiGG TRPAS2 (Tryptophanase (L-tryptophan)): Indole + Ammonium + Pyruvate = H2O H2O + L-Tryptophan
- KEGG R00673 (L-tryptophan indole-lyase (deaminating; pyruvate-forming)): L-Tryptophan + H2O <=> Indole + Pyruvate + Ammonia
- MetaCyc TRYPTOPHAN-RXN: L-tryptophan + H2O => indole + pyruvate + ammonium
- Rhea 19553: L-tryptophan + H2O = indole + pyruvate + NH4(+)
- SABIO-RK 1053: H2O + L-Tryptophan = Pyruvate + NH3 + Indole
- ModelSEED rxn00473 (L-tryptophan indole-lyase (deaminating; pyruvate-forming); L-Tryotophan indole-lyase (deaminating); L-tryptophan indole-lyase (deaminating; L-tryptophan indole-lyase (deaminating); L-tryptophan indole-lyase (deaminating, pyruvate-forming); L-tryptophanase; R00673; Tryptophanase (L-tryptophan); pyruvate-forming); tryptophanase): H2O + L-Tryptophan = NH3 + Pyruvate + indol
- ModelSEED rxn30065 (Tryptophanase (L-tryptophan); L-Tryotophan indole-lyase (deaminating); L-tryptophan indole-lyase (deaminating; L-tryptophan indole-lyase (deaminating); L-tryptophan indole-lyase (deaminating, pyruvate-forming); L-tryptophanase; TRPAS2; pyruvate-forming); tryptophanase): H2O + L-Tryptophan = NH3 + Pyruvate + indol
- VMH TRPAS2i: Water + L-tryptophan => Ammonium + Pyruvate + Indole
